Methyl beta-D-galactoside (cpd02274) in ModelSEED biochemistry

formula C7H14O6, charge 0, mass 194.0; SMILES CO[C@@H]1O[C@H](CO)[C@H](O)[C@H](O)[C@H]1O; InChIKey HOVAGTYPODGVJG-VOQCIKJUSA-N

Synonyms: 1-O-methyl-beta-D-galactopyranose; 1-methyl-beta-D-galactopyranoside; GalbetaOMe; Methyl beta-D-galactopyranoside; Methyl beta-galactoside; Methyl galactoside; Methylgalactoside; b-methyl-D-galactoside

KEGG C03619; MetaCyc METHYL-BETA-D-GALACTOSIDE; ChEBI 17540

Formed in:
- H2O + Methyl-2-alpha-L-fucopyranosyl-beta-D-galactoside <=> L-Fucose + Methyl beta-D-galactoside (rxn02977, EC 3.2.1.63)
- H2O => L-Fucose + Methyl beta-D-galactoside (rxn07051, EC 3.2.1.63)
- H+ [outside] + Methyl beta-D-galactoside [outside] <=> H+ [inside] + Methyl beta-D-galactoside [inside] (rxn11404)
- H2O + (Gal)1(LFuc)1(Me)1 <=> L-Fucose + Methyl beta-D-galactoside (rxn39609)
- Na+ [outside] + Methyl beta-D-galactoside [outside] <=> Na+ [inside] + Methyl beta-D-galactoside [inside] (rxn42571)
- H2O [inside] + ATP [inside] + Methyl beta-D-galactoside [outside] => ADP [inside] + Phosphate [inside] + H+ [inside] + Methyl beta-D-galactoside [inside] (rxn43451)